# CNAG_04514 regulon (part 2 of 2)

Organism: Cryptococcus neoformans H99
Source: YEASTRACT+
Targets: 3798 genes: 0 with DNA binding evidence, 3798 with expression evidence, 0 with both
Sign: positive means that the factor raises the gene's expression

CNAG_00575, CNAG_00580, CNAG_00582, CNAG_00590, CNAG_00593, CNAG_00594, CNAG_00602, CNAG_00603, CNAG_00605, CNAG_00607, CNAG_00608, CNAG_00609, CNAG_00613, CNAG_07373, CNAG_07374, CNAG_00624, CNAG_00626, CNAG_00635, CNAG_00638, CNAG_00640, CNAG_00641, CNAG_00655, CNAG_00656, CNAG_00662, CNAG_00665,
CNAG_00666, CNAG_00671, CNAG_00672, CNAG_00676, CNAG_00677, CNAG_00678, CNAG_00681, CNAG_00684, CNAG_00685, CNAG_00686, CNAG_00690, CNAG_00697, CNAG_00698, CNAG_00700, CNAG_00703, CNAG_00705, CNAG_00707, CNAG_00709, CNAG_00710, CNAG_00716, CNAG_00719, CNAG_00722, CNAG_07381, CNAG_07382, CNAG_00727,
CNAG_00733, CNAG_00739, CNAG_00741, CNAG_00743, CNAG_00746, CNAG_00747, CNAG_00750, CNAG_00754, CNAG_00758, CNAG_07960, CNAG_00764, CNAG_00766, CNAG_00771, CNAG_00772, CNAG_00774, CNAG_00779, CNAG_00781, CNAG_00783, CNAG_00785, CNAG_00786, CNAG_00788, CNAG_00790, CNAG_00793, CNAG_00799, CNAG_00800,
CNAG_00810, CNAG_00811, CNAG_00812, CNAG_00815, CNAG_00819, CNAG_00820, CNAG_00821, CNAG_00822, CNAG_00824, CNAG_00834, CNAG_00847, CNAG_00848, CNAG_00851, CNAG_00854, CNAG_06800, CNAG_06799, CNAG_06798, CNAG_06796, CNAG_06795, CNAG_06794, CNAG_06791, CNAG_06781, CNAG_06775, CNAG_06774, CNAG_06770,
CNAG_06767, CNAG_06766, CNAG_06759, CNAG_06756, CNAG_06755, CNAG_06754, CNAG_06753, CNAG_06751, CNAG_06750, CNAG_06747, CNAG_06746, CNAG_06745, CNAG_06744, CNAG_06741, CNAG_06739, CNAG_06737, CNAG_06733, CNAG_06730, CNAG_06729, CNAG_06725, CNAG_06716, CNAG_06713, CNAG_03595, CNAG_03596, CNAG_03602,
CNAG_03603, CNAG_03606, CNAG_03609, CNAG_07469, CNAG_03612, CNAG_03621, CNAG_03624, CNAG_03627, CNAG_03631, CNAG_03632, CNAG_03634, CNAG_03641, CNAG_03645, CNAG_03646, CNAG_03647, CNAG_03651, CNAG_03653, CNAG_03663, CNAG_03667, CNAG_03671, CNAG_03675, CNAG_03676, CNAG_03679, CNAG_03681, CNAG_03682,
CNAG_03684, CNAG_03686, CNAG_03688, CNAG_07473, CNAG_03693, CNAG_03699, CNAG_03700, CNAG_03701, CNAG_03705, CNAG_03716, CNAG_03721, CNAG_03722, CNAG_03723, CNAG_03724, CNAG_03725, CNAG_03726, CNAG_03731, CNAG_03739, CNAG_03747, CNAG_03748, CNAG_03759, CNAG_03760, CNAG_03761, CNAG_03762, CNAG_03765,
CNAG_03769, CNAG_03770, CNAG_03771, CNAG_03772, CNAG_07965, CNAG_07481, CNAG_03779, CNAG_03780, CNAG_03781, CNAG_03782, CNAG_03785, CNAG_03787, CNAG_03789, CNAG_03793, CNAG_03794, CNAG_03810, CNAG_03812, CNAG_03817, CNAG_03818, CNAG_03819, CNAG_03820, CNAG_03824, CNAG_03828, CNAG_03839, CNAG_03840,
CNAG_03847, CNAG_03859, CNAG_03861, CNAG_03863, CNAG_03864, CNAG_03872, CNAG_03873, CNAG_03874, CNAG_03875, CNAG_03878, CNAG_07483, CNAG_03888, CNAG_03890, CNAG_03891, CNAG_03892, CNAG_03897, CNAG_03902, CNAG_03904, CNAG_03915, CNAG_03916, CNAG_03917, CNAG_03921, CNAG_03923, CNAG_03926, CNAG_03927,
CNAG_03930, CNAG_03931, CNAG_03935, CNAG_03936, CNAG_03937, CNAG_03939, CNAG_03944, CNAG_03946, CNAG_03948, CNAG_03951, CNAG_03956, CNAG_03959, CNAG_03961, CNAG_03962, CNAG_03964, CNAG_03967, CNAG_03968, CNAG_07487, CNAG_07488, CNAG_03974, CNAG_03975, CNAG_03983, CNAG_03985, CNAG_03986, CNAG_03987,
CNAG_03991, CNAG_03993, CNAG_03995, CNAG_03996, CNAG_04001, CNAG_04004, CNAG_04005, CNAG_04010, CNAG_04011, CNAG_04014, CNAG_04021, CNAG_04022, CNAG_04024, CNAG_04027, CNAG_04028, CNAG_04031, CNAG_04035, CNAG_04044, CNAG_04045, CNAG_04048, CNAG_04049, CNAG_04050, CNAG_04051, CNAG_04052, CNAG_04053,
CNAG_04056, CNAG_07491, CNAG_04062, CNAG_04063, CNAG_04064, CNAG_04067, CNAG_04068, CNAG_04069, CNAG_04070, CNAG_04072, CNAG_04074, CNAG_07494, CNAG_04076, CNAG_04080, CNAG_04082, CNAG_04098, CNAG_04099, CNAG_06984, CNAG_06983, CNAG_06962, CNAG_03083, CNAG_03081, CNAG_03080, CNAG_03078, CNAG_03072,
CNAG_03070, CNAG_03069, CNAG_07502, CNAG_03065, CNAG_03064, CNAG_03061, CNAG_03060, CNAG_03058, CNAG_03053, CNAG_03052, CNAG_03049, CNAG_03048, CNAG_03046, CNAG_03045, CNAG_03044, CNAG_03041, CNAG_03040, CNAG_03039, CNAG_03037, CNAG_03026, CNAG_03025, CNAG_03023, CNAG_03015, CNAG_07968, CNAG_03014,
CNAG_03012, CNAG_03004, CNAG_03003, CNAG_03000, CNAG_02998, CNAG_02996, CNAG_02995, CNAG_02994, CNAG_02993, CNAG_02989, CNAG_02982, CNAG_02974, CNAG_02973, CNAG_02967, CNAG_02953, CNAG_02951, CNAG_02948, CNAG_07511, CNAG_02943, CNAG_02938, CNAG_02928, CNAG_02926, CNAG_02923, CNAG_02918, CNAG_02917,
CNAG_02916, CNAG_02910, CNAG_02907, CNAG_02905, CNAG_02903, CNAG_02901, CNAG_02898, CNAG_02896, CNAG_02892, CNAG_02891, CNAG_02890, CNAG_02880, CNAG_02870, CNAG_02867, CNAG_02864, CNAG_02858, CNAG_02854, CNAG_02853, CNAG_02850, CNAG_02847, CNAG_02843, CNAG_02842, CNAG_07518, CNAG_07519, CNAG_02833,
CNAG_02829, CNAG_02825, CNAG_02824, CNAG_02822, CNAG_02817, CNAG_02816, CNAG_02815, CNAG_02814, CNAG_02812, CNAG_02811, CNAG_02810, CNAG_07522, CNAG_02806, CNAG_02801, CNAG_02800, CNAG_02794, CNAG_02793, CNAG_02792, CNAG_02785, CNAG_02780, CNAG_02779, CNAG_02773, CNAG_02768, CNAG_02763, CNAG_02762,
CNAG_02754, CNAG_02753, CNAG_02752, CNAG_02751, CNAG_02748, CNAG_02745, CNAG_02740, CNAG_02739, CNAG_02738, CNAG_02736, CNAG_02725, CNAG_02722, CNAG_02721, CNAG_02720, CNAG_02714, CNAG_02710, CNAG_02692, CNAG_02690, CNAG_02687, CNAG_02679, CNAG_02677, CNAG_02673, CNAG_02672, CNAG_02671, CNAG_02664,
CNAG_02657, CNAG_02655, CNAG_07534, CNAG_07535, CNAG_07536, CNAG_07539, CNAG_07162, CNAG_07544, CNAG_07551, CNAG_07557, CNAG_07558, CNAG_07559, CNAG_07561, CNAG_07562, CNAG_07563, CNAG_07567, CNAG_07571, CNAG_07572, CNAG_02592, CNAG_02590, CNAG_02588, CNAG_02583, CNAG_07574, CNAG_02569, CNAG_02568,
CNAG_02567, CNAG_02566, CNAG_02565, CNAG_06880, CNAG_06881, CNAG_06889, CNAG_06900, CNAG_06903, CNAG_06905, CNAG_06906, CNAG_06916, CNAG_06918, CNAG_06919, CNAG_06922, CNAG_06923, CNAG_06924, CNAG_06925, CNAG_06927, CNAG_06928, CNAG_07583, CNAG_06935, CNAG_04934, CNAG_04935, CNAG_07796, CNAG_04948,
CNAG_04951, CNAG_04953, CNAG_04957, CNAG_04958, CNAG_04959, CNAG_04973, CNAG_04976, CNAG_04981, CNAG_04984, CNAG_04985, CNAG_04989, CNAG_04990, CNAG_04994, CNAG_07801, CNAG_04999, CNAG_05006, CNAG_05007, CNAG_05013, CNAG_05023, CNAG_05028, CNAG_05033, CNAG_05035, CNAG_05040, CNAG_05041, CNAG_07804,
CNAG_07805, CNAG_05050, CNAG_07807, CNAG_05059, CNAG_05060, CNAG_05069, CNAG_07808, CNAG_05077, CNAG_05081, CNAG_05082, CNAG_05084, CNAG_07810, CNAG_05091, CNAG_05095, CNAG_05096, CNAG_05097, CNAG_05100, CNAG_05101, CNAG_05105, CNAG_05110, CNAG_05111, CNAG_05112, CNAG_05120, CNAG_05123, CNAG_05125,
CNAG_05130, CNAG_05131, CNAG_05132, CNAG_05134, CNAG_05145, CNAG_05149, CNAG_05151, CNAG_05164, CNAG_05165, CNAG_05167, CNAG_05173, CNAG_07817, CNAG_05178, CNAG_05179, CNAG_05189, CNAG_05194, CNAG_05196, CNAG_05197, CNAG_05199, CNAG_05216, CNAG_05219, CNAG_05221, CNAG_05223, CNAG_05226, CNAG_05227,
CNAG_05228, CNAG_05230, CNAG_05232, CNAG_05234, CNAG_05239, CNAG_05240, CNAG_05241, CNAG_05242, CNAG_05246, CNAG_05247, CNAG_05248, CNAG_07822, CNAG_05250, CNAG_05260, CNAG_05262, CNAG_05269, CNAG_05270, CNAG_05273, CNAG_05283, CNAG_05290, CNAG_05292, CNAG_05301, CNAG_05305, CNAG_05307, CNAG_05308,
CNAG_05309, CNAG_05311, CNAG_07830, CNAG_06868, CNAG_06864, CNAG_07979, CNAG_07400, CNAG_06849, CNAG_06847, CNAG_06840, CNAG_06830, CNAG_06829, CNAG_06821, CNAG_06820, CNAG_06811, CNAG_07005, CNAG_07004, CNAG_07410, CNAG_01455, CNAG_07413, CNAG_01446, CNAG_01439, CNAG_01438, CNAG_01437, CNAG_01435,
CNAG_01432, CNAG_01430, CNAG_01428, CNAG_01423, CNAG_01422, CNAG_07416, CNAG_01418, CNAG_01417, CNAG_01416, CNAG_01413, CNAG_01405, CNAG_01404, CNAG_01400, CNAG_01397, CNAG_01395, CNAG_01390, CNAG_01389, CNAG_01387, CNAG_01385, CNAG_01381, CNAG_01380, CNAG_01372, CNAG_01371, CNAG_01364, CNAG_01362,
CNAG_01361, CNAG_01359, CNAG_01355, CNAG_01354, CNAG_07423, CNAG_07424, CNAG_01349, CNAG_01348, CNAG_01345, CNAG_01341, CNAG_01335, CNAG_01332, CNAG_01323, CNAG_01321, CNAG_01320, CNAG_01310, CNAG_01307, CNAG_01305, CNAG_01303, CNAG_01300, CNAG_01293, CNAG_01291, CNAG_01290, CNAG_01287, CNAG_01285,
CNAG_07428, CNAG_01277, CNAG_01276, CNAG_01275, CNAG_01274, CNAG_01273, CNAG_01271, CNAG_01270, CNAG_01264, CNAG_01263, CNAG_01262, CNAG_01261, CNAG_06946, CNAG_06947, CNAG_06948, CNAG_06949, CNAG_07431, CNAG_01257, CNAG_01253, CNAG_01250, CNAG_01245, CNAG_01236, CNAG_01235, CNAG_01234, CNAG_01231,
CNAG_01229, CNAG_01224, CNAG_01222, CNAG_01213, CNAG_01204, CNAG_01202, CNAG_01200, CNAG_01199, CNAG_01197, CNAG_01196, CNAG_01189, CNAG_01184, CNAG_01182, CNAG_01181, CNAG_01179, CNAG_01178, CNAG_01172, CNAG_01170, CNAG_01168, CNAG_01162, CNAG_01161, CNAG_07439, CNAG_01157, CNAG_01155, CNAG_01153,
CNAG_01152, CNAG_01148, CNAG_01145, CNAG_01144, CNAG_01143, CNAG_01142, CNAG_01140, CNAG_01137, CNAG_01136, CNAG_01130, CNAG_01128, CNAG_01125, CNAG_01123, CNAG_01120, CNAG_01117, CNAG_01115, CNAG_01113, CNAG_01112, CNAG_01111, CNAG_01107, CNAG_01105, CNAG_01104, CNAG_01103, CNAG_01102, CNAG_01101,
CNAG_01098, CNAG_01097, CNAG_01096, CNAG_01092, CNAG_01091, CNAG_01089, CNAG_01082, CNAG_01063, CNAG_01060, CNAG_01055, CNAG_01054, CNAG_01052, CNAG_01049, CNAG_01047, CNAG_01046, CNAG_01045, CNAG_01044, CNAG_01043, CNAG_01031, CNAG_01024, CNAG_01023, CNAG_01021, CNAG_01020, CNAG_01019, CNAG_01018,
CNAG_01011, CNAG_01010, CNAG_01005, CNAG_01000, CNAG_00999, CNAG_00995, CNAG_00994, CNAG_00993, CNAG_00992, CNAG_00991, CNAG_00990, CNAG_00989, CNAG_00988, CNAG_00986, CNAG_00984, CNAG_00978, CNAG_00976, CNAG_00973, CNAG_00972, CNAG_00970, CNAG_00966, CNAG_07445, CNAG_00961, CNAG_00960, CNAG_00935,
CNAG_00932, CNAG_00930, CNAG_00923, CNAG_00921, CNAG_00920, CNAG_00909, CNAG_00906, CNAG_00899, CNAG_00895, CNAG_00894, CNAG_00891, CNAG_00886, CNAG_07453, CNAG_00874, CNAG_00873, CNAG_00869, CNAG_00866, CNAG_02547, CNAG_02546, CNAG_02545, CNAG_02542, CNAG_02535, CNAG_02534, CNAG_02529, CNAG_02527,
CNAG_02522, CNAG_02508, CNAG_02507, CNAG_02504, CNAG_02503, CNAG_02495, CNAG_02491, CNAG_02485, CNAG_07625, CNAG_02481, CNAG_02479, CNAG_02471, CNAG_02467, CNAG_02460, CNAG_07628, CNAG_07629, CNAG_02449, CNAG_02445, CNAG_02444, CNAG_02437, CNAG_02431, CNAG_02427, CNAG_02426, CNAG_02422, CNAG_02421,
CNAG_02418, CNAG_02417, CNAG_02413, CNAG_02407, CNAG_02406, CNAG_02403, CNAG_02399, CNAG_02394, CNAG_02387, CNAG_02382, CNAG_02381, CNAG_02378, CNAG_02377, CNAG_02376, CNAG_02373, CNAG_02372, CNAG_02362, CNAG_02359, CNAG_02358, CNAG_02357, CNAG_02356, CNAG_02355, CNAG_02354, CNAG_02348, CNAG_02338,
CNAG_02335, CNAG_02332, CNAG_02331, CNAG_02330, CNAG_02328, CNAG_02323, CNAG_02319, CNAG_02317, CNAG_02316, CNAG_02315, CNAG_02314, CNAG_02310, CNAG_02301, CNAG_02300, CNAG_02298, CNAG_02294, CNAG_02293, CNAG_02292, CNAG_02291, CNAG_02290, CNAG_02285, CNAG_02282, CNAG_02280, CNAG_07635, CNAG_07637,
CNAG_02270, CNAG_02267, CNAG_07164, CNAG_07163, CNAG_02264, CNAG_02263, CNAG_02262, CNAG_02257, CNAG_02239, CNAG_02237, CNAG_02236, CNAG_02235, CNAG_02234, CNAG_02232, CNAG_02230, CNAG_02222, CNAG_02216, CNAG_02212, CNAG_02209, CNAG_02208, CNAG_02204, CNAG_02202, CNAG_02198, CNAG_02197, CNAG_02193,
CNAG_02182, CNAG_02180, CNAG_02177, CNAG_02174, CNAG_02163, CNAG_02153, CNAG_02145, CNAG_02144, CNAG_02143, CNAG_02140, CNAG_02139, CNAG_02136, CNAG_02134, CNAG_02133, CNAG_02129, CNAG_02128, CNAG_02121, CNAG_02120, CNAG_02115, CNAG_02111, CNAG_02110, CNAG_02106, CNAG_02104, CNAG_02101, CNAG_02095,
CNAG_02092, CNAG_02090, CNAG_02088, CNAG_02087, CNAG_02086, CNAG_02085, CNAG_02084, CNAG_02083, CNAG_07648, CNAG_02079, CNAG_02075, CNAG_02073, CNAG_02067, CNAG_02065, CNAG_02060, CNAG_02059, CNAG_02055, CNAG_02047, CNAG_02038, CNAG_02037, CNAG_02036, CNAG_02035, CNAG_02034, CNAG_02028, CNAG_02025,
CNAG_06534, CNAG_06535, CNAG_06543, CNAG_06544, CNAG_06545, CNAG_06548, CNAG_06563, CNAG_06565, CNAG_06566, CNAG_06568, CNAG_07660, CNAG_06576, CNAG_07661, CNAG_06597, CNAG_06599, CNAG_06602, CNAG_06604, CNAG_06605, CNAG_06607, CNAG_06608, CNAG_06611, CNAG_07664, CNAG_06620, CNAG_06625, CNAG_06626,
CNAG_06627, CNAG_06630, CNAG_06631, CNAG_06632, CNAG_06633, CNAG_06634, CNAG_06635, CNAG_06637, CNAG_06641, CNAG_06643, CNAG_06644, CNAG_06645, CNAG_06646, CNAG_06650, CNAG_06656, CNAG_06663, CNAG_06665, CNAG_06668, CNAG_06669, CNAG_06670, CNAG_06672, CNAG_06676, CNAG_06678, CNAG_06679, CNAG_06684,
CNAG_06686, CNAG_06692, CNAG_06697, CNAG_05679, CNAG_07667, CNAG_05682, CNAG_05683, CNAG_05684, CNAG_05686, CNAG_05688, CNAG_05689, CNAG_05694, CNAG_05697, CNAG_05708, CNAG_05712, CNAG_05713, CNAG_05723, CNAG_05725, CNAG_05732, CNAG_05739, CNAG_05742, CNAG_05745, CNAG_05749, CNAG_05750, CNAG_05751,
CNAG_05752, CNAG_05753, CNAG_07672, CNAG_05755, CNAG_05758, CNAG_05762, CNAG_05764, CNAG_05768, CNAG_05769, CNAG_05776, CNAG_05782, CNAG_05787, CNAG_05789, CNAG_05793, CNAG_05800, CNAG_05808, CNAG_05809, CNAG_05811, CNAG_05814, CNAG_05816, CNAG_05826, CNAG_05830, CNAG_05839, CNAG_05842, CNAG_05845,
CNAG_05846, CNAG_05848, CNAG_05853, CNAG_05854, CNAG_07679, CNAG_05863, CNAG_05875, CNAG_05878, CNAG_05881, CNAG_07680, CNAG_07681, CNAG_05884, CNAG_05890, CNAG_05891, CNAG_05892, CNAG_05893, CNAG_05896, CNAG_05897, CNAG_05898, CNAG_05900, CNAG_05901, CNAG_05904, CNAG_05905, CNAG_05908, CNAG_05909,
CNAG_05917, CNAG_05918, CNAG_05919, CNAG_05926, CNAG_05927, CNAG_05930, CNAG_05931, CNAG_05932, CNAG_05935, CNAG_05939, CNAG_05940, CNAG_07686, CNAG_07689, CNAG_07692, CNAG_07695, CNAG_05963, CNAG_05975, CNAG_05976, CNAG_05978, CNAG_05980, CNAG_03084, CNAG_03098, CNAG_03099, CNAG_03106, CNAG_03109,
CNAG_03113, CNAG_03114, CNAG_03116, CNAG_03124, CNAG_03127, CNAG_03143, CNAG_03144, CNAG_03150, CNAG_03153, CNAG_03156, CNAG_03157, CNAG_03158, CNAG_03159, CNAG_03166, CNAG_03167, CNAG_03178, CNAG_03182, CNAG_03187, CNAG_03188, CNAG_03190, CNAG_03196, CNAG_03198, CNAG_07717, CNAG_03205, CNAG_07718,
CNAG_03212, CNAG_03213, CNAG_07720, CNAG_03221, CNAG_03225, CNAG_03232, CNAG_03238, CNAG_03239, CNAG_03245, CNAG_03246, CNAG_03260, CNAG_03261, CNAG_03263, CNAG_03264, CNAG_03268, CNAG_03270, CNAG_03271, CNAG_03280, CNAG_03281, CNAG_03283, CNAG_03284, CNAG_03285, CNAG_03289, CNAG_03291, CNAG_03293,
CNAG_03295, CNAG_03296, CNAG_03297, CNAG_03298, CNAG_03300, CNAG_03301, CNAG_03302, CNAG_03303, CNAG_03304, CNAG_03310, CNAG_03311, CNAG_03312, CNAG_03319, CNAG_03321, CNAG_03322, CNAG_03323, CNAG_03324, CNAG_03331, CNAG_03332, CNAG_03333, CNAG_03335, CNAG_03341, CNAG_03343, CNAG_03344, CNAG_03345,
CNAG_03348, CNAG_03349, CNAG_03353, CNAG_03355, CNAG_03356, CNAG_03358, CNAG_03359, CNAG_03360, CNAG_03361, CNAG_03363, CNAG_03364, CNAG_03365, CNAG_03373, CNAG_03375, CNAG_03382, CNAG_03383, CNAG_03386, CNAG_03396, CNAG_03397, CNAG_03402, CNAG_03408, CNAG_03416, CNAG_03418, CNAG_03426, CNAG_03435,
CNAG_03439, CNAG_03441, CNAG_03446, CNAG_03447, CNAG_03450, CNAG_03451, CNAG_03452, CNAG_03456, CNAG_03457, CNAG_03458, CNAG_03459, CNAG_03476, CNAG_03480, CNAG_03482, CNAG_03483, CNAG_03494, CNAG_03495, CNAG_03507, CNAG_03509, CNAG_03510, CNAG_03511, CNAG_03512, CNAG_03513, CNAG_07740, CNAG_03516,
CNAG_03517, CNAG_03525, CNAG_03527, CNAG_07745, CNAG_03539, CNAG_03541, CNAG_03544, CNAG_03553, CNAG_03554, CNAG_03555, CNAG_03563, CNAG_03564, CNAG_03565, CNAG_03566, CNAG_03572, CNAG_03576, CNAG_03577, CNAG_03578, CNAG_07748, CNAG_03584, CNAG_03590, CNAG_03592, CNAG_06993, CNAG_07752, CNAG_06966,
CNAG_06968, CNAG_06969, CNAG_04105, CNAG_04106, CNAG_04111, CNAG_04112, CNAG_04114, CNAG_04115, CNAG_04132, CNAG_04148, CNAG_04149, CNAG_04151, CNAG_04152, CNAG_04155, CNAG_04156, CNAG_04157, CNAG_04161, CNAG_04163, CNAG_04168, CNAG_04169, CNAG_04170, CNAG_04173, CNAG_04175, CNAG_04179, CNAG_04180,
CNAG_04181, CNAG_04182, CNAG_04183, CNAG_04184, CNAG_04186, CNAG_04188, CNAG_04191, CNAG_04192, CNAG_04194, CNAG_04195, CNAG_04204, CNAG_04206, CNAG_04208, CNAG_04212, CNAG_04219, CNAG_04220, CNAG_04222, CNAG_04224, CNAG_04229, CNAG_04230, CNAG_04235, CNAG_04245, CNAG_04248, CNAG_04257, CNAG_04259,
CNAG_04260, CNAG_04265, CNAG_04266, CNAG_04272, CNAG_04273, CNAG_04275, CNAG_04276, CNAG_04278, CNAG_04279, CNAG_04283, CNAG_04284, CNAG_04286, CNAG_04287, CNAG_04288, CNAG_04292, CNAG_04293, CNAG_04297, CNAG_04298, CNAG_04301, CNAG_04304, CNAG_04307, CNAG_04310, CNAG_04314, CNAG_04315, CNAG_04319,
CNAG_04322, CNAG_04324, CNAG_04326, CNAG_04334, CNAG_04338, CNAG_04339, CNAG_04340, CNAG_04347, CNAG_04348, CNAG_04351, CNAG_04356, CNAG_04358, CNAG_04360, CNAG_04361, CNAG_04370, CNAG_04372, CNAG_04373, CNAG_04375, CNAG_04378, CNAG_04382, CNAG_04383, CNAG_04384, CNAG_04386, CNAG_04387, CNAG_04388,
CNAG_07765, CNAG_07766, CNAG_04395, CNAG_04400, CNAG_04401, CNAG_04402, CNAG_04405, CNAG_04408, CNAG_04412, CNAG_04434, CNAG_04440, CNAG_04441, CNAG_04443, CNAG_04445, CNAG_04448, CNAG_04452, CNAG_04459, CNAG_04460, CNAG_04475, CNAG_07771, CNAG_04484, CNAG_07775, CNAG_07776, CNAG_04494, CNAG_04500,
CNAG_04502, CNAG_04503, CNAG_04510, CNAG_04512, CNAG_04513, CNAG_04515, CNAG_04516, CNAG_04517, CNAG_04523, CNAG_04530, CNAG_07778, CNAG_04541, CNAG_07020, CNAG_06998, CNAG_06999, CNAG_04927, CNAG_04926, CNAG_07838, CNAG_07839, CNAG_04914, CNAG_04911, CNAG_04906, CNAG_04905, CNAG_04900, CNAG_04899,
CNAG_04896, CNAG_04884, CNAG_04883, CNAG_04879, CNAG_04876, CNAG_04875, CNAG_04848, CNAG_04844, CNAG_04843, CNAG_04829, CNAG_04825, CNAG_04824, CNAG_04823, CNAG_04822, CNAG_04821, CNAG_04807, CNAG_04806, CNAG_04803, CNAG_04799, CNAG_04795, CNAG_04790, CNAG_04789, CNAG_07851, CNAG_04776, CNAG_04775,
CNAG_04771, CNAG_04770, CNAG_04768, CNAG_04767, CNAG_04762, CNAG_04750, CNAG_04749, CNAG_04746, CNAG_04744, CNAG_04742, CNAG_04738, CNAG_04730, CNAG_04726, CNAG_04721, CNAG_04709, CNAG_04707, CNAG_04705, CNAG_04699, CNAG_04698, CNAG_04694, CNAG_04692, CNAG_04683, CNAG_04679, CNAG_04678, CNAG_04677,
CNAG_04676, CNAG_04670, CNAG_04663, CNAG_04662, CNAG_04659, CNAG_04657, CNAG_04656, CNAG_04653, CNAG_04652, CNAG_04650, CNAG_04648, CNAG_07857, CNAG_04639, CNAG_04637, CNAG_04633, CNAG_04629, CNAG_04628, CNAG_04621, CNAG_04620, CNAG_04613, CNAG_04612, CNAG_04609, CNAG_04604, CNAG_04603, CNAG_04596,
CNAG_04595, CNAG_04588, CNAG_04585, CNAG_04584, CNAG_04580, CNAG_04577, CNAG_04575, CNAG_07863, CNAG_04571, CNAG_04570, CNAG_04566, CNAG_01464, CNAG_01470, CNAG_01471, CNAG_01475, CNAG_01478, CNAG_01479, CNAG_01480, CNAG_01482, CNAG_01485, CNAG_01486, CNAG_01492, CNAG_01496, CNAG_07591, CNAG_01520,
CNAG_01522, CNAG_01531, CNAG_01537, CNAG_01544, CNAG_01548, CNAG_01549, CNAG_01556, CNAG_01557, CNAG_01558, CNAG_01559, CNAG_01560, CNAG_01565, CNAG_01566, CNAG_01571, CNAG_01572, CNAG_01575, CNAG_01577, CNAG_01578, CNAG_01586, CNAG_01590, CNAG_01593, CNAG_01596, CNAG_01597, CNAG_01598, CNAG_01599,
CNAG_01600, CNAG_01604, CNAG_01607, CNAG_01609, CNAG_01615, CNAG_01620, CNAG_01621, CNAG_01622, CNAG_01623, CNAG_01624, CNAG_01625, CNAG_01628, CNAG_01630, CNAG_01632, CNAG_01634, CNAG_01635, CNAG_01636, CNAG_01638, CNAG_01639, CNAG_01641, CNAG_01646, CNAG_01648, CNAG_01650, CNAG_01653, CNAG_01655,
CNAG_01656, CNAG_01657, CNAG_01664, CNAG_01676, CNAG_01679, CNAG_01682, CNAG_01683, CNAG_01686, CNAG_01687, CNAG_01688, CNAG_01690, CNAG_01692, CNAG_01696, CNAG_01697, CNAG_07598, CNAG_01701, CNAG_01711, CNAG_01715, CNAG_01721, CNAG_01722, CNAG_01726, CNAG_01727, CNAG_01732, CNAG_01733, CNAG_01737,
CNAG_01741, CNAG_01742, CNAG_01743, CNAG_01744, CNAG_07599, CNAG_07600, CNAG_01749, CNAG_01750, CNAG_01751, CNAG_01752, CNAG_01753, CNAG_01761, CNAG_01772, CNAG_01777, CNAG_01780, CNAG_01788, CNAG_01789, CNAG_01791, CNAG_01793, CNAG_01799, CNAG_01800, CNAG_01802, CNAG_01803, CNAG_01810, CNAG_01813,
CNAG_01818, CNAG_01819, CNAG_01820, CNAG_01823, CNAG_01824, CNAG_01828, CNAG_07608, CNAG_07609, CNAG_01833, CNAG_01839, CNAG_01842, CNAG_01843, CNAG_01846, CNAG_01847, CNAG_01852, CNAG_01867, CNAG_01868, CNAG_01876, CNAG_01877, CNAG_01881, CNAG_01884, CNAG_01885, CNAG_01889, CNAG_01890, CNAG_01892,
CNAG_01893, CNAG_01894, CNAG_01895, CNAG_01896, CNAG_01898, CNAG_01899, CNAG_01902, CNAG_01907, CNAG_01909, CNAG_01912, CNAG_01915, CNAG_01916, CNAG_01917, CNAG_01924, CNAG_01925, CNAG_01943, CNAG_01946, CNAG_01947, CNAG_01948, CNAG_01949, CNAG_01951, CNAG_01959, CNAG_01961, CNAG_01970, CNAG_01975,
CNAG_01976, CNAG_01981, CNAG_01984, CNAG_01986, CNAG_01988, CNAG_01989, CNAG_01990, CNAG_01991, CNAG_01993, CNAG_01995, CNAG_02000, CNAG_02002, CNAG_02004, CNAG_02006, CNAG_02007, CNAG_07619, CNAG_05994, CNAG_05997, CNAG_06001, CNAG_06005, CNAG_06012, CNAG_06020, CNAG_06036, CNAG_06061, CNAG_06062,
CNAG_06063, CNAG_06064, CNAG_06065, CNAG_07901, CNAG_06075, CNAG_06076, CNAG_06077, CNAG_06079, CNAG_06085, CNAG_06087, CNAG_06090, CNAG_06093, CNAG_06095, CNAG_06096, CNAG_06098, CNAG_06101, CNAG_06104, CNAG_06106, CNAG_06107, CNAG_06109, CNAG_06112, CNAG_06113, CNAG_06123, CNAG_06125, CNAG_06126,
CNAG_06140, CNAG_06141, CNAG_06142, CNAG_06143, CNAG_06144, CNAG_06147, CNAG_06150, CNAG_06151, CNAG_06152, CNAG_06155, CNAG_06158, CNAG_06162, CNAG_06168, CNAG_06169, CNAG_06170, CNAG_06173, CNAG_06175, CNAG_07908, CNAG_06182, CNAG_06185, CNAG_06199, CNAG_06201, CNAG_06205, CNAG_06206, CNAG_06208,
CNAG_07914, CNAG_06213, CNAG_06214, CNAG_06215, CNAG_06219, CNAG_06220, CNAG_06221, CNAG_06222, CNAG_06226, CNAG_06227, CNAG_06228, CNAG_06229, CNAG_06231, CNAG_06235, CNAG_06236, CNAG_06238, CNAG_06248, CNAG_07917, CNAG_07011, CNAG_07922, CNAG_06267, CNAG_07926, CNAG_06273, CNAG_06274, CNAG_06279,
CNAG_07927, CNAG_06283, CNAG_06285, CNAG_06286, CNAG_06287, CNAG_06288, CNAG_06289, CNAG_06290, CNAG_06300, CNAG_06302, CNAG_06313, CNAG_06314, CNAG_06315, CNAG_06316, CNAG_06318, CNAG_06324, CNAG_06342, CNAG_06350, CNAG_06353, CNAG_06356, CNAG_06363, CNAG_06367, CNAG_06368, CNAG_06371, CNAG_06372,
CNAG_06376, CNAG_06377, CNAG_06379, CNAG_06381, CNAG_06386, CNAG_06392, CNAG_06396, CNAG_07936, CNAG_06399, CNAG_06401, CNAG_06404, CNAG_06406, CNAG_06407, CNAG_06420, CNAG_06421, CNAG_06422, CNAG_06423, CNAG_06428, CNAG_06432, CNAG_06434, CNAG_06436, CNAG_06437, CNAG_06440, CNAG_06441, CNAG_07940,
CNAG_06446, CNAG_06447, CNAG_06453, CNAG_06454, CNAG_07941, CNAG_06468, CNAG_06474, CNAG_06475, CNAG_06486, CNAG_06487, CNAG_06489, CNAG_06491, CNAG_06497, CNAG_06511, CNAG_06515, CNAG_06516, CNAG_06517, CNAG_07043, CNAG_05336, CNAG_05339, CNAG_05340, CNAG_05342, CNAG_07869, CNAG_07032, CNAG_07033,
CNAG_05349, CNAG_05350, CNAG_05353, CNAG_05360, CNAG_05363, CNAG_05365, CNAG_05366, CNAG_05367, CNAG_05372, CNAG_05374, CNAG_05383, CNAG_05384, CNAG_05390, CNAG_05391, CNAG_05393, CNAG_05398, CNAG_05402, CNAG_05419, CNAG_05422, CNAG_05424, CNAG_05425, CNAG_05434, CNAG_05435, CNAG_05437, CNAG_05438,
CNAG_05444, CNAG_05449, CNAG_05455, CNAG_05462, CNAG_05463, CNAG_05464, CNAG_05465, CNAG_08025, CNAG_05473, CNAG_05479, CNAG_05480, CNAG_05483, CNAG_05485, CNAG_05486, CNAG_05496, CNAG_05497, CNAG_05499, CNAG_05502, CNAG_05505, CNAG_07883, CNAG_07884, CNAG_05507, CNAG_05512, CNAG_05522, CNAG_05523,
CNAG_05525, CNAG_05531, CNAG_05537, CNAG_05540, CNAG_05552, CNAG_05555, CNAG_05556, CNAG_05557, CNAG_05559, CNAG_05566, CNAG_05568, CNAG_05572, CNAG_05575, CNAG_05576, CNAG_05579, CNAG_07887, CNAG_05596, CNAG_05598, CNAG_05608, CNAG_05611, CNAG_07889, CNAG_05616, CNAG_05619, CNAG_05621, CNAG_05623,
CNAG_05624, CNAG_05626, CNAG_05627, CNAG_05631, CNAG_05633, CNAG_05635, CNAG_05637, CNAG_05638, CNAG_05641, CNAG_05643, CNAG_05648, CNAG_05650, CNAG_05655, CNAG_05657, CNAG_05660, CNAG_05665

Systematic name: CNAG_04514
Product: CMGC/MAPK protein kinase
